Metabolic pathway design for the production of 5-aminovalerate and glutarate in Corynebacterium glutamicum starting from the pathway precursor l-lysine
Systems metabolic engineering of Corynebacterium glutamicum for the production of the carbon-5 platform chemicals 5-aminovalerate and glutarate. Christina Maria Rohles, et al. Microb Cell Fact. 2016;15(1):154. PMC5020477, Fig. 1

Metabolic pathway design for the production of 5-aminovalerate and glutarate in Corynebacterium glutamicum starting from the pathway precursor l-lysine. Heterologous genes (davBA) from Pseudomonas putida KT2440 were used to reconstruct the 5-aminovalerate pathway comprising lysine monooxygenase (DavB) and 5-aminovaleramidase (DavA). Genes under control of the constitutive tuf-promotor were integrated in the bioD locus of the genome of C. glutamicum LYS-12. Glutarate production from 5-aminovalerate via the activity of 5-aminovalerate transaminase (GabT) and glutarate semialdehyde dehydrogenase (GabD) relied on endogenous reaction with no or promiscuous gene annotation. Potential candidates were identified by BLASTX search using sequence information of the P. putida genes gabT (davT, PP_0213)a and gabD (davD, PP_0214)b

Possible Homo sapiens genes, matched automatically to the figure's text: ESCO2, CD48
